# WNT3A (Wnt family member 3A)

Organism: Homo sapiens
Source: CollecTRI
Content: signed transcription factor to target gene interactions collected from curated and text-mined resources

Activated targets (2):
- AXIN2 (axin 2): GOA; PMID 26687115
- TERT (telomerase reverse transcriptase): GOA; PMID 22723415

Repressed targets (1):
- LEF1 (lymphoid enhancer binding factor 1): Pavlidis2021; PMID 19650108
